Regulator: SOX15 (SRY-box transcription factor 15)
Species: Homo sapiens
Database: CollecTRI2
Regulator class: DNA-binding transcription factor
Content: signed links from curated resources and from text mining of abstracts (ExTRI2); counts in brackets are statements of an increase or a decrease

Activated targets (9):
- AOC1 (amine oxidase copper containing 1): ExTRI2 (2 up, 0 down); PMID 35922412
- FOXK1 (forkhead box K1): ExTRI2, NTNU Curated (5 up, 0 down); PMID 17363903
- HAND1 (heart and neural crest derivatives expressed 1): ExTRI2; PMID 16759287
- HES5 (hes family bHLH transcription factor 5): ExTRI2 (2 up, 0 down); PMID 36764520
- HLA-C (major histocompatibility complex, class I, C): ExTRI2; PMID 19489079
- MEOX1 (mesenchyme homeobox 1): ExTRI2 (2 up, 0 down); PMID 19489079
- MYRF (myelin regulatory factor): ExTRI2 (2 up, 0 down); PMID 19489079
- NR5A1 (nuclear receptor subfamily 5 group A member 1): ExTRI2; PMID 18579725
- PAX3 (paired box 3): ExTRI2; PMID 19489079

Repressed targets (5):
- CTNNB1 (catenin beta 1): ExTRI2 (0 up, 2 down); PMID 32416168, 37096504
- MYF5 (myogenic factor 5): ExTRI2; PMID 15367664
- MYOD1 (myogenic differentiation 1): ExTRI2; PMID 10821863
- MYOG (myogenin): ExTRI2; PMID 10821863
- WNT3A (Wnt family member 3A): ExTRI2; PMID 37096504

Targets with no sign in the literature, given a positive sign by the database's default rules (6):
- HRC (histidine rich calcium binding protein): ExTRI2; PMID 15863505
- OTX2 (orthodenticle homeobox 2): ExTRI2; PMID 15863505
- ETV5 (ETS variant transcription factor 5): ExTRI2; PMID 33930315
- CCN2 (cellular communication network factor 2): ExTRI2; PMID 15863505
- CASP3 (caspase 3): ExTRI2; PMID 26122848
- LEFTY2 (left-right determination factor 2): ExTRI2; PMID 15863505
